Anisomycin
Xenopus laevis, Comparative Toxicogenomics Database, MeSH D000841

Anisomycin results in increased phosphorylation of protein:
- EIF2S1, EIF4E (PMID 10477262)

Interactions in context:
- Anisomycin promotes the reaction [EIF4E protein binds to EIF4G1.S protein] (PMID 10477262)
- SB 203580 inhibits the reaction [Anisomycin promotes the reaction [EIF4E protein binds to EIF4G1.S protein]] (PMID 10477262)
- SB 203580 inhibits the reaction [Anisomycin results in increased phosphorylation of EIF4E protein] (PMID 10477262)
- Sirolimus inhibits the reaction [Anisomycin promotes the reaction [EIF4E protein binds to EIF4G1.S protein]] (PMID 10477262)
- Sirolimus inhibits the reaction [Anisomycin results in increased phosphorylation of EIF4E protein] (PMID 10477262)
